# Phosphoglycerate kinase (pgk, PA0552)

Organism: Pseudomonas aeruginosa PAO1
Location: Cytoplasm
General function: Involved in phosphoglycerate kinase activity
Specific function: ATP + 3-phospho-D-glycerate = ADP + 3-phospho- D-glyceroyl phosphate

## Pathways
Carbon fixation in photosynthetic organisms (pae00710); Glycolysis / Gluconeogenesis (pae00010); Metabolic pathways (pae01100); Microbial metabolism in diverse environments (pae01120)

## Reactions
Glyceric acid 1,3-biphosphate + Adenosine diphosphate + ADP => Adenosine triphosphate + 3-Phosphoglyceric acid + 3-Phosphoglycerate
3-Phosphoglyceric acid + Adenosine triphosphate + 3-Phosphoglycerate => Adenosine diphosphate + Glyceric acid 1,3-biphosphate + ADP
3-Phosphoglyceric acid + Adenosine triphosphate + 3-Phosphoglycerate => 3-phospho-D-glyceroyl phosphate + Adenosine diphosphate + ADP

## Metabolites
3-Phospho-D-glycerate; 3-phospho-D-glyceroyl phosphate; 3-Phosphoglycerate; Adenosine triphosphate; ADP; Glyceric acid 1,3-biphosphate

## Gene Ontology
Function: catalytic activity; kinase activity; phosphoglycerate kinase activity; transferase activity; transferase activity, transferring phosphorus-containing groups
Process: alcohol metabolic process; glucose catabolic process; glucose metabolic process; glycolysis; hexose metabolic process; metabolic process; monosaccharide metabolic process; small molecule metabolic process